Equation: (2R,3S,4S)-3,4-leucopelargonidin + 2-oxoglutarate + O2 = (4S)-2,3-dehydroleucopelargonidin + succinate + CO2 + H2O + H(+)
Participants:
- (2R,3S,4S)-3,4-leucopelargonidin [cis-3,4-leucopelargonidin]: CHEBI:17343; formula C15H14O6, charge 0; SMILES Oc1ccc([C@H]2Oc3cc(O)cc(O)c3[C@H](O)[C@@H]2O)cc1
- 2-oxoglutarate [2-oxoglutarate(2−)]: CHEBI:16810; formula C5H4O5, charge -2; SMILES O=C([O-])CCC(=O)C(=O)[O-]
- O2 [dioxygen]: CHEBI:15379; formula O2, charge 0; SMILES O=O
- (4S)-2,3-dehydroleucopelargonidin [(4S)-2,3-dehydroleucopelargonidin(1−)]: CHEBI:138950; formula C15H11O6, charge -1; SMILES [O-]C1=C(c2ccc(O)cc2)Oc2cc(O)cc(O)c2[C@@H]1O
- succinate [succinate(2−)]: CHEBI:30031; formula C4H4O4, charge -2; SMILES O=C([O-])CCC(=O)[O-]
- CO2 [carbon dioxide]: CHEBI:16526; formula CO2, charge 0; SMILES O=C=O
- H2O [water]: CHEBI:15377; formula H2O, charge 0; SMILES O
- H(+) [hydron]: CHEBI:15378; formula H, charge 1; SMILES [H+]
Reaction SMILES (left to right): OC1=CC=C([C@H]2OC3=CC(O)=CC(O)=C3[C@H](O)[C@@H]2O)C=C1.O=C([O-])CCC(=O)C(=O)[O-].O=O>>[O-]C1=C(C2=CC=C(O)C=C2)OC2=C\C(O)=C/C(O)=C\2[C@@H]1O.O=C([O-])CCC(=O)[O-].O=C=O.[H]O[H].[H+]
Status: approved, chemically balanced.
Specific form of: a (2R,3S,4S)-leucoanthocyanidin + 2-oxoglutarate + O2 = a 4-H-anthocyanidin with a 3-hydroxy group + succinate + CO2 + 2 H2O (RHEA:54432)

Enzymes curated in Swiss-Prot (1 proteins, 1 organisms):
- Arabidopsis thaliana (Mouse-ear cress): LDOX (Q96323; experimental; PMID:16153644)

Literature: PMID:10074715, PMID:11796114, PMID:14552794, PMID:16153644, PMID:16494872

Enzyme classification: EC 1.14.20.4, anthocyanidin synthase
Cross-references: MetaCyc LEUCPEL-RXN; KEGG R07366
Comment: Cited in: Turnbull, J.J., Sobey, W.J., Aplin, R.T., Hassan, A., Firmin, J.L., Schofield, C.J. and Prescott, A.G. Are anthocyanidins the immediate products of anthocyanidin synthase? Chem. Commun. (2000) 2473–2474.
Rhea entry RHEA:10768.
